A biochemical reaction

[Equation]
(S)-2,3,4,5-Tetrahydropyridine-2-carboxylate + H2O <=> L-2-Aminoadipate 6-semialdehyde

[Compounds]
- H2O (C00001, H2O)
- (S)-2,3,4,5-Tetrahydropyridine-2-carboxylate (C00450, C6H9NO2)
- L-2-Aminoadipate 6-semialdehyde (C04076, C6H11NO3)

[Substrate-product pairs]
- (S)-2,3,4,5-Tetrahydropyridine-2-carboxylate / L-2-Aminoadipate 6-semialdehyde (RC00694)

[Pathways]
- Lysine degradation (map00310)
- Tropane, piperidine and pyridine alkaloid biosynthesis (map00960)
- Metabolic pathways (map01100)
- Biosynthesis of secondary metabolites (map01110)
- Microbial metabolism in diverse environments (map01120)

[Modules]
- Lysine degradation, bacteria, L-lysine => D-lysine => succinate (M00960)

This reaction is (S)-2-amino-6-oxohexanoate hydro-lyase (spontaneous).
KEGG reaction R02317

[Enzymes]
- L-aminoadipate-semialdehyde dehydrogenase (EC 1.2.1.31)
- lysine 6-dehydrogenase (EC 1.4.1.18)

[Orthologs]
- lysine 6-dehydrogenase (lysDH, K19064)

[Comment]
- spontaneous
- the second step of two-step reaction (see R10054, R00446+R02317)
- the first step of two-step reaction (see R03102, R02317+R11231 / R03103, R02317+R11232)

[Cross-references]
- RHEA: 25124
